Organism: Homo sapiens

Regulation collected from pathway and interaction resources:
Signalling regulators without a cited paper, each activates [this complex]: DCLRE1C+PRKDC+XRCC5+XRCC6 [KEGG-MEDICUS]

Intercellular roles and location: intracellular

Target: DNTT+PRKDC+XRCC5+XRCC6
Identifier: complex of P04053_P12956_P13010_P78527